Disease: Hypospadias
KEGG disease H02175
Category: Congenital malformation

Hypospadias (HYSP) is defined as a defect in the development of the ventral aspect of the penis along with an ectopic opening of the urethral meatus. It is thought to be due to a combination of genetic and environmental factors. Mutations in the androgen receptor gene (AR) have been found in patients with severe forms of hypospadias. It was also reported that MAMLD1 is a causative gene. MAMLD1 is an X-linked transcriptional co-activator, expressed in foetal Sertoli and Leydig cells around the critical period for sexual development.

## Genes
  (HYSP1) AR (androgen receptor)
  (HYSP2) MAMLD1 (mastermind like domain containing 1)

## Classification
  Human diseases in ICD-11 classification > 20 Developmental anomalies > Structural developmental anomalies primarily affecting one body system > Structural developmental anomalies of the male genital system > LB53  Hypospadias

## Cross-references
  ICD-11: LB53
  MeSH: D007021
  OMIM: 300633 300758

## References
  Kalfa N et al. Hypospadias: interactions between environment and genetics. Mol Cell Endocrinol 335:89-95 (2011) doi:10.1016/j.mce.2011.01.006
  Fukami M et al. CXorf6 is a causative gene for hypospadias. Nat Genet 38:1369-71 (2006) doi:10.1038/ng1900
  Bouty A et al. The Genetic and Environmental Factors Underlying Hypospadias. Sex Dev 9:239-259 (2015) doi:10.1159/000441988
